Regulon: CcpA regulon
Species: Streptococcus pyogenes M1 GAS
Database: RegPrecise 3
Biological process: Global catabolite repression
Effector: Fructose-1,6-bisphosphate; HPr, phosphocarrier protein
Regulator family: LacI
Regulator locus tag: SPy0514
Regulog: CcpA - Streptococcaceae
Regulator type: Transcription factor
Size: 157 genes in 69 operons
Method: comparative genomics reconstruction; positions are relative to the first gene's start codon

Regulated operons:
Operon celX-celY-celZ
  Site: ATGTAAACGATTACAA at -90 (score 4.9)
  celX (SPy2052): Cellobiose-specific PTS system, IIA component (EC 2.7.1.69)
  celY (SPy2051): Cellobiose-specific PTS system, cellobiose-specific IIB component (EC 2.7.1.69)
  celZ (SPy2050): Cellobiose-specific PTS system, IIC component (EC 2.7.1.69)
Operon citN
  Sites: TAAAAATGGTTTTCAA at -122 (score 4); TTATAAGCGCTTTCAT at -52 (score 4.9)
  citN (SPy1180): Mg2+/citrate complex secondary transporter
Operon SPy1879
  Site: AATAAAACGTTTACCA at -65 (score 4.2)
  SPy1879: Predicted membrane protein
Operon aphA
  Sites: AAGAAAGGGTTTTCAA at -168 (score 4.7); TTGAAACCGCTTTACT at -60 (score 4.3)
  aphA (SPy1113): Class B acid phosphatase precursor (EC 3.1.3.2)
Operon yhcR
  Site: TTTAAATCGCTTTCAT at -116 (score 4.9)
  yhcR (SPy0872): 5'-nucleotidase (EC 3.1.3.5)
Operon atoE
  Site: ATGAAAACGCTGTCAT at -190 (score 4.9)
  atoE (SPy0137): Short chain fatty acids transporter
Operon pepQ
  Sites: TTGTAACCACTTTCAA at -117 (score 4.3); TTGAAAAAGTTTTCAA at -84 (score 4.6)
  pepQ (SPy0513): Xaa-Pro dipeptidase (EC 3.4.13.9)
Operon treP-treA
  Site: TTGCAATCGATTACAA at -111 (score 4.3)
  treP (SPy2097): Trehalose-specific PTS system, IIABC components (EC 2.7.1.69)
  treA (SPy2096): Trehalose-6-phosphate hydrolase (EC 3.2.1.93)
Operon acoA-acoB
  Site: TAGAAAGCGATTTAAT at -79 (score 4.7)
  acoA (SPy1026): Acetoin dehydrogenase E1 component alpha-subunit (EC 1.2.4.-)
  acoB (SPy1028): Acetoin dehydrogenase E1 component beta-subunit (EC 1.2.4.-)
Operon phnA
  Site: ATGAGAACGTATTCAT at -77 (score 4.3)
  phnA (SPy1277): Zn-ribbon-containing protein involved in phosphonate metabolism
Operon rheA
  Sites: CAAAAAACGATATCTT at -199 (score 3.7); ATTAAAAGGTTTATAA at -53 (score 4)
  rheA (SPy1415): Cold-shock DEAD-box protein A
Operon gatA-gatB-gatC
  Site: TTGTAAACGGTTACCA at -76 (score 4.2)
  gatA (SPy1711): PTS system, galactose-specific IIA component (EC 2.7.1.69)
  gatB (SPy1710): PTS system, galactose-specific IIB component (EC 2.7.1.69)
  gatC (SPy1709): PTS system, galactose-specific IIC component (EC 2.7.1.69)
Operon araR-hylZ-bglB
  Site: TTGAAAAGGTTTACAA at -55 (score 4.7)
  araR (SPy1602): Arabinoside utilization transcriptional regulator AraR, GntR family
  hylZ (SPy1600): Hyaluronoglucosaminidase (EC 3.2.1.35)
  bglB (SPy1599): Beta-glucosidase (EC 3.2.1.21)
Operon nanE-nanU-nanV-nanW-SPy0256-nanA-nanK
  Site: TTGAAAGCGCTTTATT at -81 (score 5)
  nanE (SPy0251): N-acetylmannosamine-6-phosphate 2-epimerase (EC 5.1.3.9)
  nanU (SPy0252): N-acetylneuraminate ABC transporter, substrate-binding protein
  nanV (SPy0254): N-acetylneuraminate ABC transporter, permease protein 1
  nanW (SPy0255): N-acetylneuraminate ABC transporter, permease protein 2
  SPy0256: Conserved hypothetical protein
  nanA (SPy0257): N-acetylneuraminate lyase (EC 4.1.3.3)
  nanK (SPy0258): N-acetylmannosamine kinase (EC 2.7.1.60)
Operon rpiA-deoB-arsC-punA
  Site: AAGTAAGTGCTTATAT at -171 (score 4)
  rpiA (SPy0889): Ribose 5-phosphate isomerase A (EC 5.3.1.6)
  deoB (SPy0890): Phosphopentomutase (EC 5.4.2.7)
  arsC (SPy0891): Arsenate reductase (EC 1.20.4.1)
  punA (SPy0892): Purine nucleoside phosphorylase (EC 2.4.2.1)
Operon manL-manM-manN-manO
  Site: GTGAAAACGTTTTAAA at -131 (score 4.4)
  manL (SPy1738): PTS system, mannose-specific IIAB components
  manM (SPy1739): PTS system, mannose-specific IIC component (EC 2.7.1.69)
  manN (SPy1740): PTS system, mannose-specific IID component (EC 2.7.1.69)
  manO (SPy1741): Putative regulator of the mannose operon, ManO
Operon ackA
  Site: CAGAAAACGATTTCAA at -28 (score 4.6)
  ackA (SPy0109): Acetate kinase (EC 2.7.2.1)
Operon lacR2
  Site: TGGTAACCGTTTACAA at -176 (score 4.2)
  lacR2 (SPy1712): Lactose phosphotransferase system transcriptional regulator LacR, DeoR family
Operon SPy1567-cas5-cas8c-cas7-SPy1563-cas1-cas2
  Site: AGAAAAACGCTTTCTT at -82 (score 4.3)
  SPy1567: CRISPR-associated helicase Cas3
  cas5 (SPy1566): CRISPR/Cas system-associated RAMP superfamily protein Cas5
  cas8c (SPy1565): CRISPR/Cas system-associated protein Cas8c
  cas7 (SPy1564): CRISPR/Cas system-associated RAMP superfamily protein Cas7
  SPy1563: CRISPR-associated RecB family exonuclease Cas4
  cas1 (SPy1562): CRISPR/Cas system-associated protein Cas1
  cas2 (SPy1561): CRISPR/Cas system-associated protein Cas2
Operon glpK-glpD-glpF
  Site: AGGAAAACGCTTACTT at -31 (score 4.6)
  glpK (SPy1684): Glycerol kinase (EC 2.7.1.30)
  glpD (SPy1683): Alpha-glycerophosphate oxidase (EC 1.1.3.21)
  glpF (SPy1682): Glycerol uptake facilitator protein
Operon fdhC
  Site: TTGAAAGGGCTTGCAT at -78 (score 4.4)
  fdhC (SPy1424): Predicted formate transporter
Operon ldh
  Site: TTGGAAGCGTTATCAG at -123 (score 4.2)
  ldh (SPy1151): L-lactate dehydrogenase (EC 1.1.1.27)
Operon kduD-kduI-kdgK-kdgA
  Site: TTTGAACCGTTTTCAT at -99 (score 4.3)
  kduD (SPy0636): 2-dehydro-3-deoxy-D-gluconate 5-dehydrogenase (EC 1.1.1.127)
  kduI (SPy0637): 5-keto-4-deoxyuronate isomerase (EC 5.3.1.17)
  kdgK (SPy0638): 2-dehydro-3-deoxygluconate kinase (EC 2.7.1.45)
  kdgA (SPy0639): 2-dehydro-3-deoxyphosphogluconate aldolase (EC 4.1.2.14)
Operon hylD-ugl-hylE-hylF-hylG-ohl-regR
  Site: TTGAAAGCGCTACAAT at -54 (score 4.3)
  hylD (SPy0634): PTS system, hyaluronate-oligosaccharide-specific IIA component (EC 2.7.1.69)
  ugl (SPy0632): Unsaturated glucuronyl hydrolase (EC 3.2.1.-)
  hylE (SPy0631): PTS system, hyaluronate-oligosaccharide-specific IIB component (EC 2.7.1.69)
  hylF (SPy0630): PTS system, hyaluronate-oligosaccharide-specific IIC component (EC 2.7.1.69)
  hylG (SPy0629): PTS system, hyaluronate-oligosaccharide-specific IID component (EC 2.7.1.69)
  ohl (SPy0628): Oligohyaluronate lyase (EC 4.2.2.-)
  regR (SPy0627): Transcriptional regulator of hyaluronate and KDG utilization, LacI family
Operon hyl
  Site: ATGTAAGGGTTTATAA at -97 (score 4.2)
  hyl (SPy1032): Hyaluronate lyase precursor (EC 4.2.2.1)
Operon malX-dexC-amyA-malC-malD-malA
  Site: ATGAAAGCGATTACGA at -163 (score 4.3)
  malX (SPy1306): Maltose/maltodextrin ABC transporter, substrate-binding protein
  dexC (SPy1304): Neopullulanase (EC 3.2.1.135)
  amyA (SPy1302): Cyclodextrin glucanotransferase( EC:2.4.1.19 )
  malC (SPy1301): Maltose/maltodextrin ABC transporter, permease protein 1
  malD (SPy1299): Maltose/maltodextrin ABC transporter, permease protein 2
  malA (SPy1298): Maltodextrose utilization protein MalA
Operon ptsG-rgfB
  Sites: AAGAAAACGCTTTACA at -155 (score 4.4); ATGCAAGCGATTGCAT at -101 (score 4.3)
  ptsG (SPy1986): PTS system glucose-specific EIICBA component (EC 2.7.1.69)
  rgfB (SPy1985): Exodeoxyribonuclease III (EC 3.1.11.2)
Operon celR-celB2-celA2-SPy1322
  Site: TAGAAAGCGTTTTCTA at -34 (score 5.1)
  celR (SPy1325): Cellobiose utilization transcriptional regulator CelR, BglG family
  celB2 (SPy1324): Cellobiose-specific PTS, component EIIB
  celA2 (SPy1323): Cellobiose-specific PTS, component EIIA
  SPy1322: Conserved hypothetical protein
Operon fbaA
  Site: TGGAAAACGCTTTAAG at -107 (score 4.2)
  fbaA (SPy1889): Fructose-bisphosphate aldolase class II (EC 4.1.2.13)
Operon treR
  Site: TTGTAATCGATTGCAA at -115 (score 4.3)
  treR (SPy2099): Trehalose utilization transcriptional regulator TreR, GntR family
Operon codY-pncA
  Site: ATGAAAGCGCAAATAA at -36 (score 4)
  codY (SPy1777): Amino acid metabolism global transcriptional regulator CodY, CodY family
  pncA (SPy1776): Nicotinamidase (EC 3.5.1.19)
Operon yvaA-glcK-yvaB
  Site: TAGAAAGCGATTCCAT at -60 (score 4.5)
  yvaA (SPy1530): Bacterial conserved protein of unknown function (DUF910) family
  glcK (SPy1529): Glucokinase (EC 2.7.1.2)
  yvaB (SPy1528): Rhodanese-like domain protein
Operon ccpA
  Sites: TTGAAAACTTTTTCAA at -105 (score 4.6); TTGAAAGTGGTTACAA at -72 (score 4.3)
  ccpA (SPy0514): Carbon catabolism global transcriptional regulator CcpA, LacI family
Operon malE-malF-malG
  Site: CTGCAAGCGGTTGCAT at -56 (score 3.9)
  malE (SPy1294): Maltose/maltodextrin ABC transporter, substrate-binding protein
  malF (SPy1295): Maltose/maltodextrin ABC transporter, permease protein 1
  malG (SPy1296): Maltose/maltodextrin ABC transporter, permease protein 2
Operon raiA
  Sites: ATGAAAGCAGTATAAT at -64 (score 3.8); AAGTAAGCGCTTCAAG at -35 (score 4)
  raiA (SPy1613): Ribosome-associated protein Y
Operon SAG2073
  Site: TTGTAAACGCTTTTTT at -170 (score 4.7)
  SAG2073 (SPy1870): Predicted deoxynucleoside utilization transcriptional regulator, GntR family
Operon pgm
  Site: ATGAAAGCGTTTATAA at -35 (score 4.9)
  pgm (SPy1224): Phosphoglucomutase (EC 5.4.2.2)
Operon adhB1
  Site: TTGTAACCGATTACAA at -44 (score 4.6)
  adhB1 (SPy0044): Alcohol dehydrogenase (EC 1.1.1.1)
Operon pnuC
  Site: ATGTAAACGCTTTAAA at -168 (score 5)
  pnuC (SPy1329): Ribosyl nicotinamide transporter
Operon atoB-atoD-atoA-bdhA-bdhP
  Sites: TTTTTAGCGTTTTCTT at -70 (score 4.4); TGGAAAGCGCTTTTCT at -39 (score 3.9)
  atoB (SPy1637): 3-ketoacyl-CoA thiolase (EC 2.3.1.16) / Acetyl-CoA acetyltransferase (EC 2.3.1.9)
  atoD (SPy1638): Butyrate-acetoacetate CoA-transferase subunit A (EC 2.8.3.9)
  atoA (SPy1639): Butyrate-acetoacetate CoA-transferase subunit B (EC 2.8.3.9)
  bdhA (SPy1640): D-beta-hydroxybutyrate dehydrogenase (EC 1.1.1.30)
  bdhP (SPy1641): D-beta-hydroxybutyrate permease
Operon atoB-atoD-atoA
  Site: ATGTAAGCGTTTCAAT at -37 (score 4.5)
  atoB (SPy0140): 3-ketoacyl-CoA thiolase (EC 2.3.1.16) / Acetyl-CoA acetyltransferase (EC 2.3.1.9)
  atoD (SPy0141): Butyrate-acetoacetate CoA-transferase subunit A (EC 2.8.3.9)
  atoA (SPy0142): Butyrate-acetoacetate CoA-transferase subunit B (EC 2.8.3.9)
Operon adh
  Site: TTGAAAACCCTTTCTT at -83 (score 4.7)
  adh (SPy1111): Alcohol dehydrogenase, Zn-dependent (EC 1.1.1.1)
Operon gabD
  Site: TTGAAATCGATTTCAT at -59 (score 4.9)
  gabD (SPy1067): Succinate-semialdehyde dehydrogenase [NAD] (EC 1.2.1.24); Succinate-semialdehyde dehydrogenase [NADP+] (EC 1.2.1.16)
Operon pabB
  Site: TAGCAACCGCTTTTAT at -30 (score 4.1)
  pabB (SPy1990): Para-aminobenzoate synthase component I (EC 4.1.3.-); Anthranilate/para-aminobenzoate synthases component I/ Chorismate binding enzyme, putative
Operon naoX
  Site: TTGGAAGCGTTTTTTG at -68 (score 4.1)
  naoX (SPy1150): Predicted NADH oxidase
Operon ptsH-ptsI
  Site: TTGTAAGGGTTATCAT at -58 (score 4.3)
  ptsH (SPy1373): Phosphotransferase system, HPr-related protein
  ptsI (SPy1372): Phosphoenolpyruvate-protein kinase, PTS system component (EC 2.7.3.9)
Operon pgi
  Sites: ACGAAAACCTTTTCAA at -121 (score 4.2); TAGAAAAGGTTATCAT at -52 (score 4.3)
  pgi (SPy0215): Glucose-6-phosphate isomerase (EC 5.3.1.9)
Operon pflA
  Site: GTAAAAACGTTTACAA at -33 (score 4.3)
  pflA (SPy0379): Pyruvate formate-lyase activating enzyme (EC 1.97.1.4)
Operon licT-bglP-bglH
  Site: ATTAAAGCGTTCTCAG at -173 (score 4.2)
  licT (SPy0571): Beta-glucoside bgl operon transcriptional antiterminator, BglG family
  bglP (SPy0572): Beta-glucoside-specific PTS system, IIBCA component (EC 2.7.1.69)
  bglH (SPy0574): 6-phospho-beta-glucosidase (EC 3.2.1.86)
Operon fruR-fruB-fruA
  Site: TTGTAAACGATTTCAG at -60 (score 4.7)
  fruR (SPy0853): Fructose utilization transcriptional regulator FruR, DeoR family
  fruB (SPy0854): 1-phosphofructokinase (EC 2.7.1.56)
  fruA (SPy0855): Fructose-specific PTS system, IIABC component (EC 2.7.1.69)
Operon pepX
  Site: ATAATATCGTTTTCTA at -38 (score 4.2)
  pepX (SPy1858): Xaa-Pro dipeptidyl-peptidase
Operon ptsA-ptsB-ptsC-ptsD
  Site: TTTAAAACGTTTTCAT at -119 (score 5.1)
  ptsA (SPy1057): Predicted mannose/fructose-specific PTS system, IIA component
  ptsB (SPy1058): Predicted mannose/fructose-specific PTS system, IIB component
  ptsC (SPy1059): Predicted mannose/fructose-specific PTS system, IIC component
  ptsD (SPy1060): Predicted mannose/fructose-specific PTS system, IID component
Operon hcaD-hcaR
  Site: GGTAAAACGCTTTCAT at -47 (score 3.9)
  hcaD (SPy1681): NADH peroxidase (EC 1.11.1.1)
  hcaR (SPy1680): Predicted NADH peroxidase transcriptional regulator
Operon sagA-sagB-sagC-sagD-sagE-sagF-sagG-sagH-sagI
  Site: AAGAAAGGGTTTACAT at -188 (score 4.6)
  sagA (SPy0738): Streptolysin S precursor
  sagB (SPy0739): Streptolysin S biosynthesis protein
  sagC (SPy0740): Streptolysin S biosynthesis protein
  sagD (SPy0741): Streptolysin S biosynthesis protein
  sagE (SPy0742): Streptolysin S putative self-immunity protein
  sagF (SPy0743): Streptolysin S biosynthesis protein
  sagG (SPy0744): Streptolysin S export ABC trasporter, ATP-binding protein
  sagH (SPy0745): Streptolysin S export ABC trasporter, permease protein 1
  sagI (SPy0746): Streptolysin S export ABC trasporter, permease protein 2
Operon sgaT-sgaB-sgaC-sgaH-sgaU-sgaE
  Site: TTTAAAACGCTTTCAT at -81 (score 5.1)
  sgaT (SPy0174): Ascorbate-specific PTS system, IIC component
  sgaB (SPy0175): Ascorbate-specific PTS system, IIB component (EC 2.7.1.69)
  sgaC (SPy0176): Ascorbate-specific PTS system, IIA component (EC 2.7.1.-)
  sgaH (SPy0177): 3-keto-L-gulonate 6-phosphate decarboxylase (EC 4.1.1.85)
  sgaU (SPy0178): L-xylulose 5-phosphate 3-epimerase (EC 5.1.3.-)
  sgaE (SPy0179): L-ribulose-5-phosphate 4-epimerase (EC 5.1.3.4)
Operon ropA
  Site: TTAAAAACGCTTTAAA at -65 (score 4.7)
  ropA (SPy1896): Cell division trigger factor (EC 5.2.1.8)
Operon eno
  Site: ATTATATCGATTTCTA at -194 (score 4)
  eno (SPy0731): Enolase (EC 4.2.1.11)
Operon yuel
  Site: TAGAAATCGATATAAT at -48 (score 4)
  yuel (SPy0729): Conserved hypothetical protein
Operon lctO
  Site: ATGTAAGCGCTAACAA at -34 (score 4.8)
  lctO (SPy0414): Lactate 2-monooxygenase (EC 1.13.12.4)
Operon tkt
  Site: TAGAAAACGTTTAATT at -46 (score 4.6)
  tkt (SPy_1676): Transketolase (EC 2.2.1.1)
Operon coaA
  Sites: TTGAAATGGTTTACAA at -223 (score 4.4); ATGTAAGCACTGTCAA at -32 (score 4.2)
  coaA (SPy1233): Pantothenate kinase (EC 2.7.1.33)
Operon lacR2
  Sites: TTGTAAACGTTTTATT at -145 (score 4.8); TTTAAAACATTTTCTA at -131 (score 4.3)
  lacR2 (SPy1924): Lactose phosphotransferase system transcriptional regulator LacR, DeoR family
Operon SPy1339
  Site: CTGTAAGCGCTTAATA at -53 (score 4.3)
  SPy1339: Dihydrolipoamide acyltransferase
Operon rnc-yibB
  Site: ATGAAAGGGATTTTTT at -16 (score 4.1)
  rnc (SPy0531): Ribonuclease III (EC 3.1.26.3)
  yibB (SPy0532): Chromosome segregation ATPase
Operon pulA
  Site: ATCAAAGCGCTATCAA at 23 (score 4.3)
  pulA (SPy1972): Pullulanase (EC 3.2.1.41)
Operon udp-nupC-deoC
  Site: AAAAAAGCGTTTACAA at -85 (score 4.7)
  udp (SPy1869): Uridine phosphorylase (EC 2.4.2.3)
  nupC (SPy1868): Na+ dependent nucleoside transporter
  deoC (SPy1867): Deoxyribose-phosphate aldolase (EC 4.1.2.4)
Operon arcA-SPy1546-arcB
  Site: AAGTAAACGAATACAA at -182 (score 4.2)
  arcA (SPy1547): Arginine deiminase (EC 3.5.3.6)
  SPy1546: Predicted acetyltransferase (EC 2.3.1.-)
  arcB (SPy1544): Ornithine carbamoyltransferase (EC 2.1.3.3)
Operon msmX-msmY-msmZ-msmZ
  Sites: ATGAAAAGGCTTTCTA at -125 (score 4.7); ATGAAAGCGCTTGATA at -58 (score 4.5)
  msmX (SPy1595): Multiple sugar ABC transporter, membrane-spanning permease protein MsmF
  msmY (SPy1593): Multiple sugar ABC transporter, membrane-spanning permease protein MsmG
  msmZ (SPy1592): Multiple sugar ABC transporter, substrate-binding protein
  msmZ (SPy1591): Multiple sugar ABC transporter, substrate-binding protein
Operon SPy1603-mngB
  Site: TTGTAAACCTTTTCAA at -66 (score 4.7)
  SPy1603: Conserved hypothetical protein
  mngB (SPy1604): 2-O-(6-phospho-mannosyl)-D-glycerate hydrolase (EC 3.2.1.170)
